HEAT repeat-containing protein 3
KEGG ortholog K24812
Symbol: HEATR3

[Diseases]
  Diamond-Blackfan anemia (H00237)

[Functional classification]
  KEGG Orthology (KO) > Brite Hierarchies > Protein families: signaling and cellular processes > Domain-containing proteins not elsewhere classified
  Domain-containing proteins not elsewhere classified > Other domain-containing proteins > HEAT repeat domain-containing proteins

[Genes in model organisms]
  Homo sapiens (human): HEATR3
  Mus musculus (house mouse): Heatr3
  Drosophila melanogaster (fruit fly): CG10286
  Rattus norvegicus (rat): Heatr3
  Danio rerio (zebrafish): heatr3

[References]
  Zhang W et al. Extended haplotype association study in Crohn's disease identifies a novel, Ashkenazi Jewish-specific missense mutation in the NF-kappaB pathway gene, HEATR3. Genes Immun 14:310-6 (2013) doi:10.1038/gene.2013.19
